iEC55989_1330: Unassigned
Organism: Escherichia coli 55989
26 reactions and 33 genes.

1. Selenophosphate synthase (SELNPS), EC 2.7.9.3
   ATP + H2O + Selenide => AMP + Phosphate + Selenophosphate  (cytosol)
   Genes: selD

2. Aconitate isomerase (spontaneous) (ACONIs), EC 5.3.3.7
   Trans-Aconitate <=> Cis-Aconitate  (cytosol)
   Genes: none (spontaneous)

3. Trans-aconitate methyltransferase (ACONMT), EC 2.1.1.144
   Trans-Aconitate + S-Adenosyl-L-methionine => E-3-carboxy-2-pentenedioate 6-methyl ester + S-Adenosyl-L-homocysteine  (cytosol)
   Genes: tam

4. Apolipoprotein N-acyltransferase (phosphatidylethanolamine, periplasm) (ALPATE160pp)
   Applipoprotein + Phosphatidylethanolamine (dihexadecanoyl, n-C16:0) => 2-Acyl-sn-glycero-3-phosphoethanolamine (n-C16:0) + Lipoprotein  (periplasm)
   Genes: lnt and lpp

5. Apolipoprotein N-acyltransferase (phosphatidylglycerol, periplasm) (ALPATG160pp)
   Applipoprotein + Phosphatidylglycerol (dihexadecanoyl, n-C16:0) => 2-Acyl-sn-glycero-3-phosphoglycerol (n-C16:0) + Lipoprotein  (periplasm)
   Genes: lnt and lpp

6. Catalase (CAT), EC 1.11.1.21, 1.11.1.6
   2 Hydrogen peroxide => 2 H2O + O2  (cytosol)
   Genes: katE or katG Closed in the default model.

7. Carbamate kinase (CBMKr), EC 2.7.2.2
   ATP + CO2 + Ammonium <=> ADP + Carbamoyl phosphate + 2 H+  (cytosol)
   Genes: ybcF or yahI or yqeA

8. Choline dehydrogenase (CHOLD), EC 1.1.1.1
   Choline + Nicotinamide adenine dinucleotide => Betaine aldehyde + H+ + Nicotinamide adenine dinucleotide - reduced  (cytosol)
   Genes: betA

9. Betaine-aldehyde dehydrogenase (BETALDHx), EC 1.2.1.8
   Betaine aldehyde + H2O + Nicotinamide adenine dinucleotide => Glycine betaine + 2 H+ + Nicotinamide adenine dinucleotide - reduced  (cytosol)
   Genes: betB

10. Betaine-aldehyde dehydrogenase (BETALDHy), EC 1.2.1.8
   Betaine aldehyde + H2O + Nicotinamide adenine dinucleotide phosphate => Glycine betaine + 2 H+ + Nicotinamide adenine dinucleotide phosphate - reduced  (cytosol)
   Genes: betB

11. Cyanide sulfurtransferase (CYANST), EC 2.8.1.1
   Hydrogen cyanide + Thiosulfate => H+ + Sulfite + Thiocyanate  (cytosol)
   Genes: glpE

12. DsbA protein reoxidation reaction (aerobic) (DSBAO1)
   Periplasmic protein disulfide isomerase I (reduced) [periplasm] + Ubiquinone-8 [cytosol] => Periplasmic protein disulfide isomerase I (oxidized) [periplasm] + Ubiquinol-8 [cytosol]
   Genes: dsbA and dsbB

13. DsbA protein reoxidation reaction (anaerobic) (DSBAO2)
   Periplasmic protein disulfide isomerase I (reduced) [periplasm] + Menaquinone 8 [cytosol] => Periplasmic protein disulfide isomerase I (oxidized) [periplasm] + Menaquinol 8 [cytosol]
   Genes: dsbA and dsbB

14. DsbC:glutathione thiotransferase (DSBCGT)
   Protein disulfide isomerase II (oxidized) + 2 Reduced glutathione => Protein disulfide isomerase II (reduced) + Oxidized glutathione  (periplasm)
   Genes: dsbC

15. DsbD reductase (DSBDR)
   Fused thiol:disulfide interchange protein (oxidized) + Reduced thioredoxin => Fused thiol:disulfide interchange protein (reduced) + Oxidized thioredoxin  (cytosol)
   Genes: (dipZ and trxC) or (dipZ and trxA)

16. DsbG:glutathione thiotransferase (DSBGGT)
   Periplasmic disulfide isomerase/thiol-disulphide oxidase (oxidized) + 2 Reduced glutathione => Periplasmic disulfide isomerase/thiol-disulphide oxidase (reduced) + Oxidized glutathione  (periplasm)
   Genes: dsbG

17. Flavodoxin reductase (NADPH) (FLDR2)
   2 Flavodoxin semi oxidized + Nicotinamide adenine dinucleotide phosphate - reduced => 2 Flavodoxin reduced + H+ + Nicotinamide adenine dinucleotide phosphate  (cytosol)
   Genes: (fldA and fpr) or (fldB and fpr)

18. Glutaredoxin reductase (GRXR), EC 1.8.4.2
   Glutaredoxin (oxidized) + 2 Reduced glutathione => Glutaredoxin (reduced) + Oxidized glutathione  (cytosol)
   Genes: grxB or grxC or ydhD or grxA

19. Glutathione peridoxase (GTHPi_copy1), EC 1.11.1.9
   2 Reduced glutathione + Hydrogen peroxide => Oxidized glutathione + 2 H2O  (cytosol)
   Genes: btuE

20. HCO3 equilibration reaction (HCO3E), EC 4.2.1.1
   CO2 + H2O <=> H+ + Bicarbonate  (cytosol)
   Genes: can or cynT

21. Oxamate transcarbamoylase (OXAMTC), EC 2.1.3.5
   Oxalureate + Phosphate => Carbamoyl phosphate + Oxamate  (cytosol)

22. Superoxide dismutase (SPODM), EC 1.15.1.1
   2 H+ + 2 Superoxide anion => Hydrogen peroxide + O2  (cytosol)
   Genes: sodA or sodB Closed in the default model.

23. Superoxide dismutase (SPODMpp), EC 1.15.1.1
   2 H+ + 2 Superoxide anion => Hydrogen peroxide + O2  (periplasm)
   Genes: sodC Closed in the default model.

24. Hydrogen peroxide reductase (thioredoxin) (THIORDXi), EC 1.11.1.15, 1.11.1.16
   Hydrogen peroxide + Reduced thioredoxin => 2 H2O + Oxidized thioredoxin  (cytosol)
   Genes: (bcp and trxA) or (bcp and trxC) or btuE

25. Flavodoxin reductase (NADPH) (FLDR), EC 1.19.1.1
   Flavodoxin (oxidized) - obsolete + H+ + Nicotinamide adenine dinucleotide phosphate - reduced => Flavodoxin (reduced) - obsolete + Nicotinamide adenine dinucleotide phosphate  (cytosol)
   Genes: (fldA and fpr) or (fldB and fpr)

26. Uricase (URIC), EC 1.7.3.3
   2 H2O + O2 + Urate => Allantoin + CO2 + Hydrogen peroxide  (cytosol)